Pathway: thiamine diphosphate biosynthesis
Organism: Streptococcus pyogenes serotype M4 (strain MGAS10750)

Class: Cofactor biosynthesis

Member: Probable tRNA sulfurtransferase, gene thiI (MGAS10750_Spy0719), UniProt Q1J7A5, EC 2.8.1.4
  [ThiI sulfur-carrier protein]-S-sulfanyl-L-cysteine + a uridine in tRNA + 2 reduced [2Fe-2S]-[ferredoxin] + ATP + H(+) = [ThiI sulfur-carrier protein]-L-cysteine + a 4-thiouridine in tRNA + 2 oxidized [2Fe-2S]-[ferredoxin] + AMP + diphosphate [RHEA:24176]
  [ThiS sulfur-carrier protein]-C-terminal Gly-Gly-AMP + S-sulfanyl-L-cysteinyl-[cysteine desulfurase] + AH2 = [ThiS sulfur-carrier protein]-C-terminal-Gly-aminoethanethioate + L-cysteinyl-[cysteine desulfurase] + A + AMP + 2 H(+) [RHEA:43340]
  Location: Cytoplasm
  Function: Catalyzes the ATP-dependent transfer of a sulfur to tRNA to produce 4-thiouridine in position 8 of tRNAs, which functions as a near-UV photosensor. Also catalyzes the transfer of sulfur to the sulfur carrier protein ThiS, forming ThiS-thiocarboxylate. This is a step in the synthesis of thiazole, in the thiamine biosynthesis pathway. The sulfur is donated as persulfide by IscS.
  Evidence for the pathway: by sequence model
